EC 3.2.1.2: beta-amylase (BRENDA) (part 3 of 6)
Reaction: Hydrolysis of (1->4)-alpha-D-glucosidic linkages in polysaccharides so as to remove successive maltose units from the non-reducing ends of the chains

Protein in Ipomoea batatas: studied in [French 1960, Ann 1990, Hehre 1986, Arai 1983, Ohba 1979, Colman 1971, Germain 1988]; varieties Tainung No. 57 and Chailai [Chang 1996]; BMY1 (P10537) [Kim 2008, Rasouli 2016]
Natural substrates and products in Ipomoea batatas: starch + H2O -> beta-maltose [Kim 2008]
Substrates and products in Ipomoea batatas: starch + H2O -> maltose + ? (soluble) [French 1960, Germain 1988]; maltal + H2O -> 2-deoxymaltose [Hehre 1986]; starch + H2O -> ? (soluble starch) [Rasouli 2016]
Inhibitors (-) in Ipomoea batatas: Ag+ (0.001-0.1 mM AgNO3) [French 1960]; Cu2+ (1 mM CuSO4, 50% inhibition) [French 1960]; Hg2+ (0.001-0.1 mM HgCl2) [French 1960]; Iodosobenzoate [French 1960]; PCMB (0.001-0.1 mM, inactivation is partly reversed by adding 10fold to 20fold excess of glutathione or 1,2-dithiopropanol) [French 1960]; beta-amylase-inhibitor (several strains of Streptomyces produce a beta-amylase inhibitor when grown on a medium containing starch and deoxynojirimycin) [Arai 1983]; Ag+ (0.5 mM) [Chang 1996]; Cu2+ (0.5 mM) [Chang 1996]; Hg2+ (0.5 mM) [Chang 1996]; N-bromosuccinimide (0.4 mM) [Chang 1996]; PMSF (2 mM) [Chang 1996]; starch (at high concentration s) [Chang 1996]
KM in Ipomoea batatas: 94.5 mM for maltal [Hehre 1986]; Michaelis-Menten kinetics, modelling [Rasouli 2016]; 5.64 mM for starch (immobilized enzyme, pH 7.0, 40°C) [Rasouli 2016]; 7.49 mM for starch (free enzyme, pH 7.0, 40°C) [Rasouli 2016]
Specific activity in Ipomoea batatas: 4464 µmol/min/mg (variant Tainung No.57) [Chang 1996]; 4664 µmol/min/mg (variant Chailai) [Chang 1996]; 986 µmol/min/mg (A-7005; type I-B) [Kim 2008]
Source tissue in Ipomoea batatas: tuber [Chang 1996]; commercial preparation [Rasouli 2016]
Post-translational modification in Ipomoea batatas: glycoprotein (enzyme form F-A contains 9.7% carbohydrate, enzyme form F-B contains 9.3% carbohydrate) [Ann 1990]
Variants in Ipomoea batatas: covalent immobilization of beta-amylase enzyme on the surface of modified magnetic nanoparticles (ZnFe2O4-SiO2-NH2). The magnetic nanoparticles of ZnFe2O4 are synthesized by chemical co-precipitation method, and then tetraethyl orthosilicate (TEOS) and 3-aminopropyltriethoxy silane (APTES) are used for modification of ZnFe2O4 nanoparticles with silica and amine groups (ZnFe2O4-SiO2-NH2, classical Stoeber method). The aminated surface of ZnFe2O4 nanoparticles is exposed to beta-amylase immobilization using trichlorotriazine (TCT) as covalent agent. The immobilized beta-amylase enzyme is characterized by techniques such as Fourier transform infrared (FT-IR), scanning electron microscopy (SEM), powder X-ray diffraction (XRD) and energy dispersive X-ray analysis (EDAX). The immobilized enzyme shows increased catalytic activity and efficiency, as well as thermal stability compared to free enzyme. Highest activity at pH 7.0 and 40°C. Method evaluation and kinetics, overview [Rasouli 2016]
Subunits in Ipomoea batatas: pentamer (5 * 64000, enzyme modified with periodate-oxidized maltohexaose, SDS-PAGE) [Ann 1990]
Molecular weight in Ipomoea batatas: 152000 Da (calculation from sedimentation and diffusion data) [French 1960]; 64000 Da (5 * 64000, enzyme modified with periodate-oxidized maltohexaose, SDS-PAGE) [Ann 1990]; 315000 Da (enzyme modified with periodate-oxidized maltohexaose, gel filtration) [Ann 1990]; 206000 Da (determination from crystallographic data) [Colman 1971]; 209000 Da (variant Tainung, gel filtration) [Chang 1996]; 239000 Da (variant Chailai, gel filtration) [Chang 1996]
pH optimum in Ipomoea batatas: 4-5 (acetate buffer) [French 1960]; 5.5-6 (citrate buffer) [French 1960]; 6 [French 1960]; 5.5 (native enzyme) [Ohba 1979]; 6 (immobilized enzyme) [Ohba 1979]; 7 (free and immobilized enzyme) [Rasouli 2016]
pH range in Ipomoea batatas: 4-8 (immobilized enzyme, over 50% of maximal activity within this range) [Rasouli 2016]; 5-7.5 (free enzyme, over 50% of maximal activity within this range) [Rasouli 2016]
Temperature optimum in Ipomoea batatas: 50-55 °C [French 1960]; 50 °C (native enzyme) [Ohba 1979]; 55 °C (immobilized enzyme) [Ohba 1979]; 50 °C [Chang 1996]; 70 °C (native immobilized beta-amylase) [Germain 1988]; 75 °C (chemically modified and subsequently immobilized beta-amylase) [Germain 1988]; 25 °C (assay at) [Kim 2008]; 40 °C (free and immobilized enzyme) [Rasouli 2016]
Temperature range in Ipomoea batatas: 30-60 °C (the immobilized enzyme shows over 70% of maximal activity within this range, while the free enzyme only shows over 50% of maximal activity within this range) [Rasouli 2016]
pH stability in Ipomoea batatas: 6-8 (30 min, stable) [Chang 1996]
Thermal stability in Ipomoea batatas: 50 °C (pH 6.0, 30 min, native enzyme is stable up to) [Ohba 1979]; 55 °C (pH 6.0, 30 min, immobilized enzyme is stable up to) [Ohba 1979]; 60 °C (rather stable at) [Chang 1996]; immobilization of both native and modified enzymes on a amino silica results in thermostabilization of the enzyme [Germain 1988]
Stability in Ipomoea batatas: enzyme immobilized on p-aminobenzyl-cellulose by diazotization is stable in the dry state for more than 6 months [Ohba 1979]; immobilization of both native and modified enzymes on a amino silica results in thermostabilization of the enzyme [Germain 1988]
Names used in Ipomoea batatas: beta-amylase [Kim 2008]; 1,4-alpha-D-glucan maltohydrolase (UniProt) [Rasouli 2016]; beta amylase [Rasouli 2016]; Bmy1 [Rasouli 2016]

Protein in Priestia megaterium: studied in [Arai 1983, Stark 1982, Ray 2000, Ray 1996, Ray 1994]; sensu strictu, NCIB 7581 [Thomas 1980]; strains: IP 5261, NCIB 8291, NCIB 8508, PZH 53, PZH 493 [Niziolek 1997]; bamM (Q9RM92) (precursor; strain DSM319) [Lee 2001]
Substrates and products in Priestia megaterium: starch + H2O -> maltose + ? (soluble; product: beta-maltose) [Stark 1982]; amylopectin + H2O -> ? (88% of the activity with starch) [Ray 2000]; amylose + H2O -> ? (79% of the activity with starch) [Ray 2000]; dextrin + H2O -> ? (13% of the activity with starch) [Ray 2000]; not: xylan, pullulan, cellulose, carboxymethyl cellulose [Ray 2000]; starch + H2O -> beta-maltose (best substrate, pure and low quality starches, maize starch, tapioca starch; product: maltose is the major end product, traces of maltooligosaccharides, no glucose as product) [Ray 2000]; starch + H2O -> maltose + ? [Lee 2001, Ray 1994]
Metals and ions in Priestia megaterium: BaCl2 (1 mM, activates) [Ray 2000]; CaCl2 (1 mM, activates) [Ray 2000]; CoCl2 (1 mM, activates) [Ray 2000]; MnCl2 (1 mM, activates) [Ray 2000]; SrCl2 (1 mM, activates) [Ray 2000]
Activators (+) in Priestia megaterium: 2-mercaptoethanol (1 mM, activates) [Ray 2000]
Inhibitors (-) in Priestia megaterium: beta-amylase-inhibitor (several strains of Streptomyces produce a beta-amylase inhibitor when grown on a medium containing starch and deoxynojirimycin) [Arai 1983]; PCMB (0.5 mM, 75% loss of activity after 30 min at 22°C, cysteine reactivates) [Thomas 1980]; AgNO3 (1 mM, 94% inhibition) [Ray 2000]; Al2(SO4)3 (1 mM, 57% inhibition) [Ray 2000]; Bi(NO3)3 (1 mM, 54% inhibition) [Ray 2000]; CuCl2 (1 mM, 93% inhibition) [Ray 2000]; FeCl3 (1 mM, 16% inhibition) [Ray 2000]; HgCl2 (1 mM, 93% inhibition) [Ray 2000]; N-ethylmaleimide (remarkably reduces activity) [Ray 2000]; p-chloromercuribenzoate (1 mM, 97% inhibition, exogenous thiols like dithiothreitol, 2-mercaptoethanol or cysteine HCl reactivate) [Ray 2000]; sodium deoxycholate (0.001%, 15% inhibition) [Ray 2000]; Sodium dodecyl sulfate (0.001%, 57% inhibition) [Ray 2000]; Tween 20 (0.001%, 16% inhibition) [Ray 2000]; Tween 40 (0.001%, 15% inhibition) [Ray 2000]; ZnSO4 (1 mM, 54% inhibition) [Ray 2000]
KM in Priestia megaterium: Km for starch is 4.34 mg/ml at 60°C [Ray 2000]
Localisation in Priestia megaterium: extracellular [Stark 1982, Thomas 1980, Ray 2000, Niziolek 1997, Lee 2001]; extracellular (biosynthesis of the enzyme is induced by starch or maltodextrin. Glucose is the most potent repressor. The repression is not overcome after the fall of glucose concentration in the culture medium below a critical level. This catabolite repression exerted by glucose is partially relieved by exogenous cGMP and its dibutyryl derivative. GMP restores the original extent of enzyme synthesis in glucose repressed cells) [Ray 1996]
Source tissue in Priestia megaterium: enzyme is produced throughout exponential growth and during the early-stationary phase [Thomas 1980]
Subunits in Priestia megaterium: monomer (1 * 102000, SDS-PAGE) [Ray 2000]
Molecular weight in Priestia megaterium: 102000 Da (1 * 102000, SDS-PAGE) [Ray 2000]; 105000 Da (gel filtration) [Ray 2000]
pH optimum in Priestia megaterium: 6.9 [Ray 2000]; 7.5 [Lee 2001]
Temperature optimum in Priestia megaterium: 60 °C (temperature optimum, but enzyme loses activity when exposed to 60°C, irreversible thermodenaturation) [Ray 2000]; 50 °C [Lee 2001]
pH stability in Priestia megaterium: 6.5-7.5 (90% stability between pH 6.5 and 7.5) [Ray 2000]
Thermal stability in Priestia megaterium: 60 °C (temperature optimum, but enzyme loses activity when exposed to 60°C, irreversible thermodenaturation, thermodenaturation kinetics, Mn2+ and exogenous thiols like dithiothreitol, 2-mercaptoethanol or cysteine HCl play a remarkable role in reactivation of thermally denatured enzyme) [Ray 2000]; increased thermoresistance of beta-amylase is achieved through stabilization of thiol groups present at the active site by manipulating the enzymes environment by the addition of Mn2+ and 2-mercaptoethanol, and through immobilization. Both of which would increase the enzymes practical importance and industrial utility [Ray 1994]; 60 °C (the thermoinactivated enzyme (exposed to 60°C for 10 min) could be partially reactivated by the addition of 1 mM 2-mercaptoethanol (7.3% increase) and 4 mM Mn2+ (14% increase)) [Ray 1994]
Stability in Priestia megaterium: immobilization of beta-amylase through gel-entrapment and covalent crosslinking brings about a remarkable increase in thermotolerance with about a 14-fold increase in catalytic half-life [Ray 1994]
Cloning in Priestia megaterium: the bamM gene from Bacillus megaterium DSM319 encoding an extracellular beta-amylase was isolated and completely sequenced [Lee 2001]
Purification in Priestia megaterium: 4100fold [Ray 2000]

Protein in Thermoanaerobacterium thermosulfurigenes: studied in [Shen 1988, Saha 1987, Hyun 1985, Wang 2007]
Substrates and products in Thermoanaerobacterium thermosulfurigenes: amylopectin + H2O -> beta-maltose + ? [Shen 1988]; amylose + H2O -> beta-maltose [Shen 1988]; glycogen + H2O -> beta-maltose [Shen 1988]; no activity with pullulan [Shen 1988]; starch + H2O -> maltose + ? (soluble) [Shen 1988, Saha 1987]; starch + H2O -> maltose + ? (gelatinized starch) [Saha 1987]
Metals and ions in Thermoanaerobacterium thermosulfurigenes: no requirement for metal ions [Saha 1987]
Inhibitors (-) in Thermoanaerobacterium thermosulfurigenes: alpha-cyclodextrin [Shen 1988]; beta-cyclodextrin [Shen 1988]; PCMB [Shen 1988, Saha 1987, Hyun 1985]; 5,5'-dithiobis-2-nitrobenzoate (weak) [Hyun 1985]; Cu2+ [Hyun 1985]; H2O2 (weak) [Hyun 1985]; Hg2+ [Hyun 1985]; iodoacetic acid [Hyun 1985]; NEM (weak) [Hyun 1985]
KM in Thermoanaerobacterium thermosulfurigenes: Km: 2.29 mg/ml for soluble starch at 60°C, 1.68 mg/ml for soluble starch at 75°C [Shen 1988]
Specific activity in Thermoanaerobacterium thermosulfurigenes: 4215 µmol/min/mg [Shen 1988]; 508.3 µmol/min/mg [Saha 1987]
Localisation in Thermoanaerobacterium thermosulfurigenes: extracellular [Shen 1988, Hyun 1985]
Variants in Thermoanaerobacterium thermosulfurigenes: a fusion gene that encodes a polypeptide of 1495 amino acids is constructed from the beta-amylase (BA) gene of Clostridium thermosulfurogenes and trehalose synthase (TS) gene of Thermus thermophilus. The fused gene is overexpressed in Escherichia coli, and a recombinant bifunctional fusion protein with beta-amylase at the N-terminal (BATS) or C-terminal (TSBA) of trehalose synthase having both beta-amylase and trehalose synthase activities with an apparent molecular mass of 164000 Da is obtained. BATS or TSBA catalyzes the sequential reaction in which maltose is formed from starch and then is converted into trehalose. The Km values of the BATS and TSBA fusion enzymes for the reaction from starch to trehalose are smaller than those of an equimolar mixture of BA and TS (BA/TS). The kcat value of BATS approximates that of the BA/TS mixture, but that of TSBA exceedes it. TSBA shows much higher sequential catalytic efficiency than the separately expressed BA/TS mixture. The catalytic efficiency of TSBA or BATS is 3.4 or 2.4times higher, respectively, than that of a mixture of individual enzymes. The thermal stability readings of the recombinant fusion enzymes BATS and TSBA are better than that of the mixture of individual recombinant enzymes [Wang 2007]
Subunits in Thermoanaerobacterium thermosulfurigenes: tetramer (4 * 51000, SDS-PAGE) [Shen 1988]
Molecular weight in Thermoanaerobacterium thermosulfurigenes: 51000 Da (4 * 51000, SDS-PAGE) [Shen 1988]; 210000 Da (gel filtration) [Shen 1988]
pH optimum in Thermoanaerobacterium thermosulfurigenes: 5.5 [Shen 1988]; 5.5-6 (hydrolysis of boiled soluble starch) [Saha 1987]; 5.5-6 [Hyun 1985]
pH range in Thermoanaerobacterium thermosulfurigenes: 2-8 (pH 2.0: about 35% of maximal activity, pH 8.0: about 30% of maximal activity) [Shen 1988]; 5-6 (more than 80% of maximal activity at pH 5.0 and at pH 6.0) [Shen 1988]; 3-9 (pH 3.0: about 50% of maximal activity, pH 9.0: about 40% of maximal activity) [Hyun 1985]
Temperature optimum in Thermoanaerobacterium thermosulfurigenes: 75 °C [Shen 1988, Hyun 1985]; 75 °C (hydrolysis of gelatinized starch) [Saha 1987]
Temperature range in Thermoanaerobacterium thermosulfurigenes: 50-80 °C (50°C: about 55% of maximal activity, 80°C: about 65% of maximal activity) [Shen 1988]; 50-85 °C (50°C: about 45% of maximal activity, 85°C: about 25% of maximal activity) [Hyun 1985]
pH stability in Thermoanaerobacterium thermosulfurigenes: 3.5-7 (70°C, in presence of 5 mM CaCl2) [Shen 1988]; 3.5-6.5 (stable) [Hyun 1985]
Thermal stability in Thermoanaerobacterium thermosulfurigenes: stability is greatly enhanced by addition of 5 mM CaCl2 [Shen 1988]; 70 °C (2 h, stable in absence of substrate or Ca2+) [Shen 1988]; 80 °C (unstable in absence of substrate or Ca2+, stable in presence of 5 mM Ca2+ or 1% substrate) [Shen 1988]; 70 °C (60 min, stable) [Hyun 1985]; 75 °C (about 20% loss of activity) [Hyun 1985]; 80 °C (pH 6.0, 10 min, about 50% loss of activity) [Hyun 1985]
Organic solvents in Thermoanaerobacterium thermosulfurigenes: Ethanol (10% v/v, 1 h, 65°C, completely stable) [Hyun 1985]
Cloning in Thermoanaerobacterium thermosulfurigenes: a fusion gene that encodes a polypeptide of 1495 amino acids is constructed from the beta-amylase gene of Clostridium thermosulfurogenes and trehalose synthase gene of Thermus thermophilus. The fused gene is overexpressed in Escherichia coli, and a recombinant bifunctional fusion protein with beta-amylase at the N-terminal or C-terminal of trehalose synthase having both beta-amylase and trehalose synthase activities with an apparent molecular mass of 164000 Da is obtained [Wang 2007]
Purification in Thermoanaerobacterium thermosulfurigenes: partial [Saha 1987]
Application in Thermoanaerobacterium thermosulfurigenes: nutrition (industrial utility for the production of high maltose syrups from raw or soluble starch at 75°C) [Saha 1987]

Protein in Paenibacillus polymyxa: studied in [Friedberg 1986, Yamane 1999]; No. 72 [Murao 1979]; ATCC 8523 [Marshall 1974]; No. 26-1 [Sohn 1996]; strains: NCIB 4747, NCIB 7575, NCIB 8158, NCIB 8524. The most potential beta-amylase producer is the strain NCIB 8524 [Niziolek 1997]
Substrates and products in Paenibacillus polymyxa: no activity with maltotriose and cycloheptaose [Friedberg 1986]; starch + H2O -> maltose + ? (soluble) [Friedberg 1986, Sohn 1996]; starch + H2O -> maltose + ? (product: beta-maltose) [Murao 1979]; amylopectin + H2O -> beta-maltose + ? [Marshall 1974, Sohn 1996]; amylose + H2O -> beta-maltose (partly oxidized amylose) [Marshall 1974]; amylose + H2O -> beta-maltose [Sohn 1996]; starch + H2O -> maltose + ? (raw starch from corn and potato) [Sohn 1996]; starch + H2O -> maltose + ? (degradation of starch granules by the enzyme alone occurs at the equatorial grooves of lecticular granules) [Sohn 1996]
Inhibitors (-) in Paenibacillus polymyxa: PCMB (cysteine reactivates) [Murao 1979]
Specific activity in Paenibacillus polymyxa: 1500 µmol/min/mg [Sohn 1996]
Localisation in Paenibacillus polymyxa: extracellular [Sohn 1996, Niziolek 1997]
Subunits in Paenibacillus polymyxa: monomer (1 * 53000, SDS-PAGE) [Sohn 1996]
Molecular weight in Paenibacillus polymyxa: 68000 Da [Friedberg 1986]; 44000 Da (beta-amylase I and II, gel filtration) [Murao 1979]; 53000 Da (1 * 53000, SDS-PAGE) [Sohn 1996]; 56000 Da (gel filtration) [Sohn 1996]
pH optimum in Paenibacillus polymyxa: 7.5 [Murao 1979]; 5-6.5 (hydrolysis of gelatinized starch) [Sohn 1996]; 5.5 (raw corn starch) [Sohn 1996]
pH range in Paenibacillus polymyxa: 3-8 (pH 3.0: about 50% of maximal activity, pH 8.0: about 55% of maximal activity) [Sohn 1996]
Temperature optimum in Paenibacillus polymyxa: 45 °C [Murao 1979]; 45 °C (raw corn starch) [Sohn 1996]; 50 °C (gelatinized starch) [Sohn 1996]
Temperature range in Paenibacillus polymyxa: 30-60 °C (30°C: about 25% of maximal activity, 60°C: about 20% of maximal activity, hyrolysis of raw corn starch) [Sohn 1996]
pH stability in Paenibacillus polymyxa: 4-9 (15 h, 37°C, stable) [Murao 1979]; 5-8.5 (stable) [Sohn 1996]
Thermal stability in Paenibacillus polymyxa: 50 °C (10 min, stable below) [Murao 1979]; 60 °C (10 min, about 70% loss of activity) [Murao 1979]; starch greatly enhances heat stability [Sohn 1996]; 40 °C (completely stable up to) [Sohn 1996]; 55 °C (30 min, 56% loss of activity) [Sohn 1996]; 60 °C (in presence of 5% starch, entirely stable) [Sohn 1996]
Purification in Paenibacillus polymyxa: beta-amylase I and II [Murao 1979]
Application in Paenibacillus polymyxa: nutrition (possible industrial utility for commercial production of maltose-containing syrups from raw corn starch) [Sohn 1996]

Protein in Phaffia rhodozyma: the perfect state of Phaffia rhodozyma [Diaz 2003]; studied in [Ray 2004]
Reaction and mechanism in Phaffia rhodozyma: (alpha-D-glucopyranosyl-(1-4))n-alpha-D-glucopyranose + H2O = (alpha-D-glucopyranosyl-(1-4))n-2-alpha-D-glucopyranose + alpha-D-glucopyranosyl-(1-4)-beta-D-glucopyranose (acts on starch, glycogen and related polysaccharides and oligosaccharides producing beta-maltose by an inversion, the term beta relates to the initial anomeric configuration of the free sugar group released and not to the configuration of the linkage hydrolysed) [Diaz 2003]; (alpha-D-glucopyranosyl-(1-4))n-alpha-D-glucopyranose + H2O = (alpha-D-glucopyranosyl-(1-4))n-2-alpha-D-glucopyranose + alpha-D-glucopyranosyl-(1-4)-beta-D-glucopyranose (mode of action of the exo-amylase) [Ray 2004]
Natural substrates and products in Phaffia rhodozyma: starch + H2O -> ? [Ray 2004]
Substrates and products in Phaffia rhodozyma: maltopentose + H2O -> ? (40% of the activity with starch, exo-acting enzyme, no production of glucose) [Diaz 2003]; maltotetraose + H2O -> ? (37% of the activity with starch, exo-acting enzyme, no production of glucose) [Diaz 2003]; cysteine, tryptophan and serine are essential amino acids for catalysis, not: maltotriose [Diaz 2003]; starch + H2O -> ? (highest activity, exo-acting enzyme, no production of glucose) [Diaz 2003]; starch + H2O -> ? (starch substrate of different sources, e.g. wheat, wheat bran, rice bran) [Ray 2004]
Activators (+) in Phaffia rhodozyma: the synthesis of beta-amylase is induced by starch and maltose [Diaz 2003]
Inhibitors (-) in Phaffia rhodozyma: HgCl2 (10 mM, 100% inhibition) [Diaz 2003]; the synthesis of beta-amylase is repressed by glucose, fructose or sucrose as carbon source, not inhibited by EDTA [Diaz 2003]; N-bromosuccinimide (1 mM, 84% inhibition) [Diaz 2003]; N-ethylmaleimide (10 mM, 73% inhibition) [Diaz 2003]; p-hydroxymercuribenzoate (0.5 mM, 96% inhibition) [Diaz 2003]; p-methylsulfonylfluoride (3 mM, 100% inhibition) [Diaz 2003]; Phenylglyoxal (3 mM, 27% inhibition) [Diaz 2003]; Ag+ [Ray 2004]; Cu2+ [Ray 2004]; Hg2+ [Ray 2004]
Specific activity in Phaffia rhodozyma: 0.0685 µmol/min/mg (pH 5.5, 50°C) [Diaz 2003]
Localisation in Phaffia rhodozyma: extracellular [Diaz 2003]; extracellular (partially cell-bound) [Ray 2004]; periplasm [Ray 2004]
Source tissue in Phaffia rhodozyma: optimal cultivation conditions, overview [Ray 2004]
Molecular weight in Phaffia rhodozyma: 240000 Da (gel filtration) [Diaz 2003]
pH optimum in Phaffia rhodozyma: 5.5 [Diaz 2003]; 6 [Ray 2004]
pH range in Phaffia rhodozyma: 4-6.5 (active in the range) [Diaz 2003]
Temperature optimum in Phaffia rhodozyma: 50 °C [Diaz 2003]; 45 °C [Ray 2004]
Temperature range in Phaffia rhodozyma: 20-60 °C (active in the range) [Diaz 2003]
pI in Phaffia rhodozyma: 4.6-4.7 (isoelectric focusing) [Diaz 2003]
pH stability in Phaffia rhodozyma: 7.5 (30 min: 50% loss of activity, 60 min: 75% loss of activity, 120 min: 100% loss of activity) [Diaz 2003]
Thermal stability in Phaffia rhodozyma: 60 °C (30 min: 65% loss of activity, 60 min: 75% loss of activity, 90 min: 100% loss of activity) [Diaz 2003]
Purification in Phaffia rhodozyma: partial, 14.67fold [Diaz 2003]
Application in Phaffia rhodozyma: nutrition (beta-amylase may have certain industrial applications, e.g. in the beer industry or in the production of maltose syrup, beta-amylase could be a by-product, in addition to carotenoid pigments, in the fermentation downstream) [Diaz 2003]
Names used in Phaffia rhodozyma: beta-amylase [Diaz 2003]

Protein in Oryza sativa: L. var. Kimmaze [Okamoto 1978]; L. var. Shinsetsu [Matsui 1977]; Q6Z5B2, Q6Z5B7 (Q6Z5B2: gene Bac83773, putative beta-amylase, japonica group; var. japonica and indica, different cultivars, 98 backcross inbred lines from japonica x indica, i.e. Nipponbare x Kasalath, cross, overview; Q6Z5B7: gene BAC83770, putative beta-amylase, japonica group; var. japonica and indica, different cultivars, 98 backcross inbred lines from japonica x indica, i.e. Nipponbare x Kasalath, cross, overview) [Saika 2005]
Substrates and products in Oryza sativa: amylopectin + H2O -> beta-maltose + ? [Okamoto 1978]; no hydrolysis of beta-limit dextrin [Okamoto 1978]; starch + H2O -> maltose + ? (potato starch) [Okamoto 1978]; starch + H2O -> maltose + ? (soluble) [Matsui 1977]
Metals and ions in Oryza sativa: Ca2+ (100 mM CaCl2, 29% stimulation) [Matsui 1977]; K+ (100 mM, 20-30% stimulation) [Matsui 1977]; NaCl (100 mM, 28% stimulation) [Matsui 1977]
Inhibitors (-) in Oryza sativa: Ag+ (AgNO3) [Matsui 1977]; CO32- [Matsui 1977]; Hg2+ (HgCl2) [Matsui 1977]; iodoacetamide [Matsui 1977]; NEM [Matsui 1977]; PCMB [Matsui 1977]
KM in Oryza sativa: Km: 3 mg/ml for soluble starch [Matsui 1977]
Specific activity in Oryza sativa: 300 µmol/min/mg [Okamoto 1978]; very low activity in different cultivars of varieties japonica and japonica x indica, i.e. Nipponbare x Kasalath, the Nipponbare allele highly suppresses the enzyme, quantitative activity and expression analysis [Saika 2005]
Source tissue in Oryza sativa: seed (endosperm) [Okamoto 1978]; seed [Matsui 1977]; seed (germinating) [Saika 2005]; seedling (very low enzyme content in var. japonica) [Saika 2005]
Variants in Oryza sativa: a transposon-induced spontaneous mutation results in low beta-amylase content in rice, overview [Saika 2005]
Subunits in Oryza sativa: x * 53000, SDS-PAGE [Okamoto 1978]
Molecular weight in Oryza sativa: 53000 Da (x * 53000, SDS-PAGE) [Okamoto 1978]; 53000 Da (gel filtration, disc gel electrophoresis) [Matsui 1977]
pH optimum in Oryza sativa: 5.5-6.5 [Matsui 1977]
pH range in Oryza sativa: 4-8 (pH 4.0: about 65% of maximal activity, pH 8.0: about 55% of maximal activity) [Matsui 1977]
pH stability in Oryza sativa: 3.7 (stable) [Okamoto 1978]; 6-8 (37°C, 90 min, stable) [Matsui 1977]
Thermal stability in Oryza sativa: 70 °C (15 min, stable) [Okamoto 1978]; 55 °C (15 min, 50% loss of activity) [Matsui 1977]
Oxidation stability in Oryza sativa: enzyme is oxidatively dimerized by treatemnt with 0.3 M ferricyanide in 3 M urea. The dimerized enzyme is thought to be one of inert beta-amylases in ungerminated seeds [Matsui 1977]
Cloning in Oryza sativa: two rice genes encoding the enzyme, genes BAC83770 and BAC83773, in tight linkage, expression analysis, the Nipponbare allele in gene BAC83773 highly suppresses the enzyme [Saika 2005]
Purification in Oryza sativa: multiple forms [Okamoto 1978]

Protein in Calystegia sepium: Q9FQ07 (hedge bindweed, collected in Leuven in winter) [Van Damme 2001]
Natural substrates and products in Calystegia sepium: rhizome beta-amylase is a cytoplasmic vegetative storage protein [Van Damme 2001]
Substrates and products in Calystegia sepium: amylopectin + H2O -> maltose + ? (catalyzes the release of maltose residues, amylopectin and starch are better substrates than amylose) [Van Damme 2001]; amylose + H2O -> maltose + ? (catalyzes the release of maltose residues, less good substrate than starch and amylopectin) [Van Damme 2001]; beta-amylase exclusively catalyzes the release of beta-maltose from the non-reducing ends of alpha-1,4-linked oligo- and polyglucans, three-dimensional structure [Van Damme 2001]; p-nitrophenylmaltopentaoside + H2O -> p-nitrophenol + maltopentaose (catalyzes the release of p-nitrophenol, specific substrate) [Van Damme 2001]; starch + H2O -> maltose + ? (catalyzes the release of maltose residues, starch and amylopectin are better substrates than amylose) [Van Damme 2001]
Inhibitors (-) in Calystegia sepium: cyclohexaamylose (iodine staining method, competitive inhibition) [Van Damme 2001]; D-glucose (p-nitrophenylmaltopentaoside hydrolysis: 125 mM, 87.5% inhibition, iodine staining method: mixed-type, weak inhibition compared with maltose and cyclohexaamylose) [Van Damme 2001]; D-maltose [Van Damme 2001]; D-mannose (125 mM, 6% inhibition, p-nitrophenylmaltopentaoside hydrolysis) [Van Damme 2001]; maltose (p-nitrophenylmaltopentaoside hydrolysis: 125 mM, 87.5% inhibition, iodine staining method: competitive inhibition) [Van Damme 2001]; not inhibited by 250 mM lactose [Van Damme 2001]
Ki in Calystegia sepium: 0.36 mM for cyclohexaamylose (pH 5, 20°C, iodine staining method) [Van Damme 2001]; 11.7 mM for D-maltose (pH 5, 20°C, iodine staining method) [Van Damme 2001]; 262 mM for D-glucose (pH 5, 20°C, iodine staining method) [Van Damme 2001]
Localisation in Calystegia sepium: cytoplasm (exclusively located in) [Van Damme 2001]
Source tissue in Calystegia sepium: rhizome (resting, localized in the cortex and the pith of rhizomes, but not in vascular tissues, pericycle, endodermis and rhizodermis) [Van Damme 2001]
Post-translational modification in Calystegia sepium: apart from the removal of the N-terminal methionine no co- or posttranslational processing [Van Damme 2001]; no glycoprotein [Van Damme 2001]
Subunits in Calystegia sepium: homotetramer (4 * 55000, SDS-PAGE, 4 * 56068, mass spectrometry, 4 * 56204, sequence calculation inclusive the N-terminal methionine) [Van Damme 2001]
Molecular weight in Calystegia sepium: 55000 Da (4 * 55000, SDS-PAGE, 4 * 56068, mass spectrometry, 4 * 56204, sequence calculation inclusive the N-terminal methionine) [Van Damme 2001]; 56068 Da (4 * 55000, SDS-PAGE, 4 * 56068, mass spectrometry, 4 * 56204, sequence calculation inclusive the N-terminal methionine) [Van Damme 2001]; 56204 Da (4 * 55000, SDS-PAGE, 4 * 56068, mass spectrometry, 4 * 56204, sequence calculation inclusive the N-terminal methionine) [Van Damme 2001]; 200000 Da (gel filtration) [Van Damme 2001]
pH optimum in Calystegia sepium: 4.8 [Van Damme 2001]
pH range in Calystegia sepium: 3-7 (active in the range) [Van Damme 2001]
Temperature optimum in Calystegia sepium: 20 °C (assay at, starch, amylose or amylopectin as substrate) [Van Damme 2001]; 40 °C (assay at, p-nitrophenylmaltopentaoside as substrate) [Van Damme 2001]
pI in Calystegia sepium: 4.9 (isoelectric focusing) [Van Damme 2001]
pH stability in Calystegia sepium: 3-11 (stable in the range) [Van Damme 2001]; 3-12 (irreversible inactivation below pH 3 and above pH 12) [Van Damme 2001]
Thermal stability in Calystegia sepium: 60 °C (stable up to) [Van Damme 2001]; 70 °C (10 min, complete inactivation) [Van Damme 2001]

References:
[French 1960] French, D. beta-Amylases (1960), The Enzymes, 2nd Ed (Boyer, P. D. , Lardy, H. , Myrbäck, K. , eds. ), 4, 345-368.
[Ann 1990] Ann, Y.G.; Iizuka, M.; Yamamoto, T.; Minamiura, N. Preparation and some properties of active monomer of sweet potato beta-amylase (1990), Agric. Biol. Chem., 54, 769-774.
[Shen 1988] Shen, G.J.; Saha, B.C.; Lee, Y.E.; Bhatnagar, L.; Zeikus, J.G. Purification and characterization of a novel thermostable beta-amylase from Clostridium thermosulphurogenes (1988), Biochem. J., 254, 835-840.
[Saha 1987] Saha, B.C.; Shen, G.J.; Zeikus, J.G. Behavior of a novel thermostable beta-amylase on raw starch (1987), Enzyme Microb. Technol., 9, 598-601.
[Friedberg 1986] Friedberg, F.; Rhodes, C. Cloning and characterization of the beta-amylase gene from Bacillus polymyxa (1986), J. Bacteriol., 165, 819-824.
[Hehre 1986] Hehre, E.J.; Kitahata, S.; Brewer, C.F. Catalytic flexibility of glycosylases. The hydration of maltal by beta-amylase to form 2-deoxymaltose (1986), J. Biol. Chem., 261, 2147-2153.
[Hyun 1985] Hyun, H.H.; Zeikus, J.G. General biochemical characterization of thermostable extracellular beta-amylase from Clostridium thermosulfurogenes (1985), Appl. Environ. Microbiol., 49, 1162-1167.
[Arai 1983] Arai, M.; Sumida, M.; Nakatani, S.; Murao, S. A novel beta-amylase inhibitor (1983), Agric. Biol. Chem., 47, 183-185.
[Stark 1982] Stark, J.R.; Stewart, T.B.; Priest, F.G. Characterization of extracellular alpha- and beta-amylases from Bacillus megaterium (1982), FEMS Microbiol. Lett., 15, 295-298.
[Thomas 1980] Thomas, M.; Priest, F.G.; Stark, J.R. Characterization of an extracellular beta-amylase from Bacillus megaterium sensu stricto (1980), J. Gen. Microbiol., 118, 67-72.
[Murao 1979] Murao, S.; Ohyama, K.; Arai, M. beta-Amylases from Bacillus polymyxa No. 72 (1979), Agric. Biol. Chem., 43, 719-726.
[Ohba 1979] Ohba, R.; Shibata, T.; Ueda, S. Preparation and properties of covalently immobilized beta-amylase on p-aminobenzyl-cellulose (1979), J. Ferment. Technol., 57, 146-150.
[Okamoto 1978] Okamoto, K.; Akazawa, T. Purification of alpha- and beta-amylase from endosperm tissues of germinating rice seeds (1978), Agric. Biol. Chem., 42, 1379-1384.
[Matsui 1977] Matsui, H.; Chiba, S.; Shimomura, T. Purification and some properties of active beta-amylase in rice (1977), Agric. Biol. Chem., 41, 841-847.
[Marshall 1974] Marshall, J.J. Characterization of Bacillus polymyxa amylase as an exo-acting(1->4)-alpha-D-glucan maltohydrolase (1974), FEBS Lett., 46, 1-4.
[Colman 1971] Colman, P.M.; Matthews, B.W. Symmetry, molecular weight and crystallographic data for sweet potatobeta-amylase (1971), J. Mol. Biol., 60, 163-168.
[Chang 1996] Chang, C.T.; Liou, H.Y.; Tang, H.L.; Sung, H.Y. Activation, purification and properties of beta-amylase from sweet potatoes (Ipomoea batatas) (1996), Biotechnol. Appl. Biochem., 24, 13-18.
[Sohn 1996] Sohn, C.B.; Lee, S.M.; Kim, M.H.; Ko, J.H.; Kim, K.S.; Chang, J.E.; Ahn, Y.K.; Kim, C.H Purification and charactarization of beta-amylase from Bacillus polymyxa No. 26-1 (1996), J. Food Sci., 61, 230-234.
[Germain 1988] Germain, P.; Crichton, R.R. Characterization of a chemically modified beta-amylase immobilized on porous silica (1988), J. Chem. Technol. Biotechnol., 41, 297-315.
[Yamane 1999] Yamane, T.; Tasaki, H.; Matsumoto, F.; Suzuki, A.; Uozomi, N.; Ashida, T. Crystallization and preliminary X-ray analysis of beta-amylase from Bacillus polymyxa (1999), Acta Crystallogr. Sect. D, 55, 898-900.
[Ray 2000] Ray, R.R. Purification and characterization of extracellular beta-amylase of Bacillus megaterium B6 (2000), Acta Microbiol. Immunol. Hung., 47, 29-40.
[Van Damme 2001] Van Damme, E.J.M.; Hu, J.; Barre, A.; Hause, B.; Baggerman, G.; Rouge, P.; Peumans, W.J. Purification, characterization, immunolocalization and structural analysis of the abundant cytoplasmic beta-amylase from Calystegia sepium (hedge bindweed) rhizomes (2001), Eur. J. Biochem., 268, 6263-6273.
[Diaz 2003] Diaz, A.; Sieiro, C.; Villa, T.G. Production and partial characterization of a beta-amylase by Xanthophyllomyces dendrorhous (2003), Lett. Appl. Microbiol., 36, 203-207.
[Ray 2004] Ray, R.R. beta-Amylases from various fungal strains. A review (2004), Acta Microbiol. Immunol. Hung., 51, 85-95.
[Saika 2005] Saika, H.; Nakazono, M.; Ikeda, A.; Yamaguchi, J.; Masaki, S.; Kanekatsu, M.; Nemoto, K. A transposon-induced spontaneous mutation results in low beta-amylase content in rice (2005), Plant Sci., 169, 239-244.
[Niziolek 1997] Niziolek, S. beta-Amylase production by some Bacillus cereus, bacillus megaterium and Bacillus polymyxy strains (1997), Acta Microbiol. Pol., 46, 357-362.
[Lee 2001] Lee, J.S.; Wittchen, K.D.; Stahl, C.; Strey, J.; Meinhardt, F. Cloning, expression, and carbon catabolite repression of the bamM gene encoding beta-amylase of Bacillus megaterium DSM319 (2001), Appl. Microbiol. Biotechnol., 56, 205-211.
[Ray 1996] Ray, R.R.; Jana, S.C.; Nanda, G. Induction and carbon catabolite repression in the biosynthesis of beta-amylase by Bacillus megaterium B6 (1996), Biochem. Mol. Biol. Int., 38, 223-230.
[Ray 1994] Ray, R.R.; Jana, S.C.; Nanda, G. Biochemical approaches of increasing thermostability of beta-amylase from Bacillus megaterium B6 (1994), FEBS Lett., 356, 30-32.
[Wang 2007] Wang, J.H.; Tsai, M.Y.; Lee, G.C.; Shaw, J.F. Construction of a recombinant thermostable beta-amylase-trehalose synthase bifunctional enzyme for facilitating the conversion of starch to trehalose (2007), J. Agric. Food Chem., 55, 1256-1263.
[Kim 2008] Kim, J.C.; Kong, B.W.; Kim, M.J.; Lee, S.H. Amylolytic hydrolysis of native starch granules affected by granule surface area (2008), J. Food Sci., 73, C621-C624.
[Rasouli 2016] Rasouli, N.; Sohrabi, N.; Zamani, M. Influence of a novel magnetic recoverable support on kinetic, stability and activity of beta-amylase enzyme (2016), Phys. Chem. Res., 4, 271-283 .